Organism: Homo sapiens
Type: enzyme
EC: 4.1.2.27
Location: Endoplasmic reticulum membrane; Single-pass type III membrane protein
General function: Involved in carboxy-lyase activity
Specific function: Cleaves phosphorylated sphingoid bases (PSBs), such as sphingosine-1-phosphate, into fatty aldehydes and phosphoethanolamine. Elevates stress-induced ceramide production and apoptosis.
Domains: Pyridoxal_deC (PF00282)

Reactions:
reaction R02464 (experimental data)
reaction R06516 (experimental data)

Associated metabolites:
Pyridoxal 5'-phosphate; Palmitaldehyde; Sphinganine 1-phosphate; Cer(d18:1/23:0); Cer(d18:1/12:0); Cer(d18:1/18:1(9Z)); Cer(d18:1/16:0); Cer(d18:1/18:0); Cer(d18:1/20:0); Cer(d18:1/22:0); Cer(d18:1/24:1(15Z)); Cer(d18:1/26:0); Cer(d18:1/24:0); Cer(d18:1/25:0); Dihydroceramide; Cer(t18:0/16:0); Cer(d18:0/12:0); Cer(d18:0/14:0); Cer(d18:0/16:0); Cer(d18:0/18:0); Cer(d18:0/18:1(11Z)); Cer(d18:0/18:1(9Z)); Cer(d18:0/20:0); Cer(d18:0/22:0); Cer(d18:0/22:1(13Z)); Cer(d18:0/23:0); Cer(d18:0/24:0); Cer(d18:0/24:1(15Z)); Cer(d18:0/25:0); Cer(d18:0/26:0); Cer(d18:0/26:1(17Z)); Cer(d18:1/14:0); Cer(d18:1/18:1(11Z)); Cer(d18:1/22:1(13Z)); O-Phosphoethanolamine; Sphingosine 1-phosphate; Hexadecenal

Pathways:
Fabry disease (SMP00525); Gaucher Disease (SMP00349); Globoid Cell Leukodystrophy (SMP00348); Krabbe disease (SMP00526); Metachromatic Leukodystrophy (MLD) (SMP00347); sphingolipid metabolism; Starch and sucrose metabolism (map00500)

Gene Ontology:
Biological process: small molecule metabolic process; post-embryonic development; spermatogenesis; phospholipid metabolic process; ceramide metabolic process; hemopoiesis; androgen metabolic process; kidney development; apoptotic process; face morphogenesis; palate development; sphingolipid biosynthetic process; estrogen metabolic process; Leydig cell differentiation; regulation of multicellular organism growth; skeletal system morphogenesis; platelet-derived growth factor receptor signaling pathway; vasculogenesis; sphingolipid catabolic process; carboxylic acid metabolic process; fibroblast migration; luteinization
Cellular component: integral to endoplasmic reticulum membrane
Function: binding; catalytic activity; lyase activity; carbon-carbon lyase activity; carboxy-lyase activity; cofactor binding; pyridoxal phosphate binding
Molecular function: pyridoxal phosphate binding; carboxy-lyase activity; sphinganine-1-phosphate aldolase activity
Process: metabolic process; cellular metabolic process; organic acid metabolic process; oxoacid metabolic process; carboxylic acid metabolic process

References:
PMID 14702039, PMID 15489334, PMID 19608861, PMID 19690332, PMID 18691976, PMID 10574462, PMID 11018465, PMID 14570870, PMID 16777052

Protein: Sphingosine-1-phosphate lyase 1 (gene SGPL1, UniProt O95470, HMDBP01052, locus 10q21); also called SP-lyase 1, SPL 1, Sphingosine-1-phosphate aldolase, hSPL, S1PL